MRPS24 (mitochondrial ribosomal protein S24)
Signalling relations curated in SPIKE. Organism: Homo sapiens.

Interacts with: DDX56 (IP) [PMID 17353931]; DDX21 (IP) [PMID 17353931]